MNXR132586: trypanothione synthase

Reaction: glutathionylspermidine (MNXM1371114) = Enzyme-Glutathionylspermidine complex (MNXM163374)
Not balanced or not checked.
EC numbers: 6.3.1.9 (trypanothione synthase)

The same reaction in each source database:
- SABIO-RK 14058: Enzyme-Glutathionylspermidine complex = Glutathionylspermidine
